Regulon: FadR regulon
Organism: Shewanella putrefaciens CN-32
Source: RegPrecise 3
Regulator type: Transcription factor
Regulation mode: repressor (activator)
Size: 7 genes in 6 operons
Method: comparative genomics reconstruction; positions are relative to the first gene's start codon
Biological process: Fatty acid degradation
Effector: Palmitoyl-CoA; Oleoyl-CoA
Regulator family: GntR/Others
Regulator locus tag: Sputcn32_1683
Regulog: FadR - Shewanellaceae

Regulated operons:
Operon SO4716
  Site: AACTGGCCAGACCTGTT at -92 (score 5.3)
  SO4716 (Sputcn32_3876): Acetyltransferase, GNAT family
Operon fadI-fadJ
  Site: TAATGGTCAGACCTGTT at -114 (score 5.2)
  fadI (Sputcn32_2460): FadI component of anaerobic fatty acid oxidation complex
  fadJ (Sputcn32_2459): FadJ component of anaerobic fatty acid oxidation complex
Operon fadL
  Sites: GTCTGGCCAGACCATTT at -187 (score 4.8); ATCTGGTCGGACTTGTT at -104 (score 5.1)
  fadL (Sputcn32_2470): Long-chain fatty acid transport protein
Operon SO0572
  Site: TTCTGGACTGACCAGTA at -29 (score 4.5)
  SO0572 (Sputcn32_3304): Enoyl-CoA hydratase (EC 4.2.1.17)
Operon fadR
  Site: CTCTGGTATGATCAGTG at -53 (score 3.4)
  fadR (Sputcn32_1683): Transcriptional regulator for fatty acid degradation FadR, GntR family
Operon fadE
  Site: CACAGGTCTGACCACAA at -94 (score 4.2)
  fadE (Sputcn32_1791): Acyl-CoA dehydrogenase, short-chain specific (EC 1.3.99.2)
